Reaction: (S)-2-Aceto-2-hydroxybutanoate <-> (S)-2-Hydroxy-3-methyl-3-oxopentanoate (SABIO-RK)